L-proline biosynthesis in Vigna aconitifolia (Moth bean) (Phaseolus aconitifolius)

Class: Amino-acid biosynthesis

Sub-pathway: L-glutamate 5-semialdehyde from L-glutamate
Step 1 of 2: Delta-1-pyrroline-5-carboxylate synthase, UniProt P32296, EC 2.7.2.11, 1.2.1.41
  L-glutamate + ATP = L-glutamyl 5-phosphate + ADP [RHEA:14877]
  L-glutamate 5-semialdehyde + phosphate + NADP(+) = L-glutamyl 5-phosphate + NADPH + H(+) [RHEA:19541]
  Regulation: Feedback regulated by proline.
Step 2 of 2: Delta-1-pyrroline-5-carboxylate synthase, UniProt P32296, EC 2.7.2.11, 1.2.1.41
  L-glutamate + ATP = L-glutamyl 5-phosphate + ADP [RHEA:14877]
  L-glutamate 5-semialdehyde + phosphate + NADP(+) = L-glutamyl 5-phosphate + NADPH + H(+) [RHEA:19541]
  Regulation: Feedback regulated by proline.

Sub-pathway: L-glutamate 5-semialdehyde from L-ornithine
Step 1 of 1: Ornithine aminotransferase, UniProt P31893, EC 2.6.1.13
  a 2-oxocarboxylate + L-ornithine = L-glutamate 5-semialdehyde + an L-alpha-amino acid [RHEA:13877]
  Cofactors: pyridoxal 5'-phosphate
